An enzyme

Reaction:
* 2 (2E,6E)-farnesyl diphosphate = presqualene diphosphate + diphosphate

Reactions in KEGG:
* 2 trans,trans-Farnesyl diphosphate <=> Diphosphate + Presqualene diphosphate (R00702)

Substrates:
* (2E,6E)-farnesyl diphosphate

Products:
* presqualene diphosphate; diphosphate

This enzyme is presqualene diphosphate synthase.
EC 2.5.1.103
Class: Transferases > Transferring alkyl or aryl groups, other than methyl groups > Transferring alkyl or aryl groups, other than methyl groups (only sub-subclass identified to date)
Systematic name: (2E,6E)-farnesyl-diphosphate:(2E,6E)-farnesyl-diphosphate farnesyltransferase (presqualene diphosphate-forming)
Also called: SSL-1 (gene name); hpnD (gene name)

Comment:
* Isolated from the green alga Botryococcus braunii BOT22. Unlike EC 2.5.1.21, squalene synthase, where squalene is formed in one step from farnesyl diphosphate, in this alga the intermediate presqualene diphosphate is generated and released by this enzyme. This compound is then converted into either squalene (by EC 1.3.1.96, Botryococcus squalene synthase) or botryococcene (EC 1.3.1.97, botryococcene synthase).

Orthologs:
* presqualene diphosphate synthase (hpnD, K21678)
* presqualene diphosphate synthase (SSL-1, K21151)

History:
* EC 2.5.1.103 created 2012

References:
* Niehaus TD et al. Identification of unique mechanisms for triterpene biosynthesis in Botryococcus braunii. Proc Natl Acad Sci U S A 108:12260-5 (2011) PMID:21746901
* Pan JJ et al. Biosynthesis of Squalene from Farnesyl Diphosphate in Bacteria: Three Steps Catalyzed by Three Enzymes. ACS Cent Sci 1:77-82 (2015) PMID:26258173
